Reaction class: C5x-C6a:N2x+*-*+O6a:C1x+O5x-C1b+O6a; N2x-N2a:C5x-*:C2x-C2b
KEGG reaction class RC01051 (atom-type changes at the reaction centre, the different atoms and the matched atoms)

Substrate-product pairs:
- N-Formiminoglycine / Imidazolone

Reactions:
- N-Formiminoglycine <=> Imidazolone + H2O (R04026)

Pathways:
- Purine metabolism (rn00230)
- Metabolic pathways (rn01100)
